The Transmembrane Epithelial Antigen Protein-3 Ferric Reductase (STEAP) Family (TC 5.B.6)
============================================================

Transporter Classification Database family. Class 5: Transmembrane Electron Carriers; subclass 5.B: Transmembrane 1-electron transfer carriers. 5 transport systems.

5.B.6.1.1  TSAP6 (dudulin-2 isoform B; Dudulin-2, pHyde; AHMIO2; STMP3; ) The dominant ferrireductase (metaloreductase) of the human erythroid transferrin cycle (Sendamarai et al. 2008). Also called six transmembrane epithelial antigen of protein-3 (Steap3) and tumor suppressor-activated pathway protein-6 (TSAP6). Consists primarily of a YedZ domain (9.B.43). STEAP3 affects ovarian cancer progression by regulating ferroptosis through the p53/SLC7A11 pathway (Han et al. 2024).
Example: TSAP6 of Homo sapiens (NM_018234) [Animals]
Substrates: electron
Protein: STEAP3 (Q658P3) - Metalloreductase STEAP3 - Homo sapiens (Human) - 8 TMS - Endosome membrane / Multi-pass membrane protein
Structures: 2VNS, 2VQ3
OMIM: 609671
PMIDs: 12606722, 15897894, 10969787, 14702039, 17974005, 15815621, 15489334, 12866033, 15319436, 15885357, 16227996, 16651434
Pfam: PF03807, PF01794

5.B.6.1.2  Metalloreductase STEAP2 or STAMP1 (EC 1.16.1.-) (Prostate cancer-associated protein 1) (Protein up-regulated in metastatic prostate cancer; PUMPCn) Six-transmembrane epithelial antigen of prostate 2) (6TMS protein of prostate 1). Membrane cholesterol modulates the STEAP2 conformation during intracellular trafficking, leading to a broad subcellular distribution (Hasegawa et al. 2018). The molecular mechanism and function of STEAPs in the occurrence and development of different cancers have been reviewed (Chen et al. 2021).
Example: STEAP2 of Homo sapiens [Animals]
Protein: STEAP2 (Q8NFT2) - Metalloreductase STEAP2 - Homo sapiens (Human) - 8 TMS - Endosome membrane / Multi-pass membrane protein
PMIDs: 12095985, 12429817, 12975309, 12853948, 12690205, 16609065
Pfam: PF03807, PF01794

5.B.6.1.3  STEAP4 metaloreductase of 459 aas. It is also called Stamp2, TNFAIP9. It is an integral membrane protein that functions as an NADPH-dependent ferric-chelate reductase, using NADPH from one side of the membrane to reduce a Fe3+ chelate that is bound on the other side of the membrane. STAMP2 mediates sequential transmembrane electron transfer from NADPH to FAD and onto heme, and finally to the Fe3+ chelate (Oosterheert et al. 2018) and can also reduce Cu2+ to Cu1+. It plays a role in systemic metabolic homeostasis, integrating inflammatory and metabolic responses and is associated with obesity and insulin-resistance (Zhang et al. 2008, Arner et al. 2008). It is also involved in inflammatory arthritis, through the regulation of inflammatory cytokines (Inoue et al. 2009). It inhibits anchorage-independent cell proliferation (Tamura and Chiba 2009). The crystal structure is known (Gauss et al. 2013). Hepatic STAMP2 mediates recombinant FGF21-induced improvement of hepatic iron overload in nonalcoholic fatty liver disease (Kim et al. 2020).
Example: STEAP4 of Homo sapiens [Animals]
Substrates: electron
Protein: STEAP4 (Q687X5) - Metalloreductase STEAP4 - Homo sapiens (Human) - 6 TMS - Cell membrane

5.B.6.1.4  The epithelial plasma membrane antigen of the prostate (STEAP; STEAP1; DIS3) (Yang et al. 2001). It is a metalloreductase that can reduce both Fe3+ to Fe2+ and Cu2+ to Cu1+ using NAD+ as the electron acceptor (Oosterheert and Gros 2020). However, STEAP1 (in contrast to STREAP2-4) lacks an intracellular NADPH-binding domain. Oosterheert and Gros 2020 presented a ~3.0 Å cryo-EM structure of trimeric human STEAP1. The structure shows that it adopts a reductase-like conformation and interacts with the Fabs through its extracellular helices. STEAP1 promotes iron(III) reduction when fused to the intracellular NADPH-binding domain of its family member STEAP4, suggesting that STEAP1 functions as a ferric reductase in STEAP hetero-trimers. It has been purified using gellan gum microspheres (Batista-Silva et al. 2023). Proteomic analyses of STEAP1 knockdown mutants in human LNCaP prostate cancer cells have been published (Rocha et al. 2023). Proteins involved in endocytosis, RNA transport and apooptosis were up-regulated (including calhepsin B, intersectin-1 (see TC family 1.F.3) and syntaxin 4 (see TC# 8.A.91.1.12) while HPas, PIK3c2a and DIS3 were down regulated (Rocha et al. 2023). The Six-Transmembrane Epithelial Antigen of the Prostate 1 (STEAP1) is involved in cellular communication, in the stimulation of cell proliferation by increasing Reactive Oxygen Species levels, and in the transmembrane-electron transport and reduction of extracellular metal-ion complexes. STEAP1, which has been purified, is over-expressed in prostate cancer, in contrast with non-tumoral tissues and vital organs, contributing to tumor progression and aggressiveness (Barroca-Ferreira et al. 2022).
Example: STEAP of Homo sapiens (AAH11802) [Animals]
Substrates: electron
Protein: STEAP1 (Q9UHE8) - STEAP1 protein - Homo sapiens (Human) - 6 TMS - Endosome membrane / Multi-pass membrane protein
Structures: 6Y9B
OMIM: 604415
PMIDs: 10588738, 12853948, 12690205, 15489334, 16609065
Pfam: PF01794

5.B.6.1.5  Uncharacterized protein of 230 aas and 6 TMSs.
Example: UP of Candidatus Wolfebacteria bacterium
Protein: PIY59600.1 - hypothetical protein COY96_00890 - Candidatus Wolfebacteria bacterium CG_4_10_14_0_8_um_filter_37_11 - 6 TMS